Organism: Homo sapiens
Source: miRTarBase
Content: experimentally tested microRNA to target interactions; genes are those of the organism named

Weak evidence from HITS-CLIP, PMID 19536157 (8):
- ASIC4 (acid sensing ion channel subunit family member 4)
- CFAP77 (cilia and flagella associated protein 77)
- FOXE1 (forkhead box E1)
- KLF13 (KLF transcription factor 13)
- NEGR1 (neuronal growth regulator 1)
- PPP1R26 (protein phosphatase 1 regulatory subunit 26)
- SYNJ2BP (synaptojanin 2 binding protein)
- TBC1D10B (TBC1 domain family member 10B)

Weak evidence from HITS-CLIP, PMID 23313552 (4):
- TAX1BP3 (Tax1 binding protein 3)
- ATXN2 (ataxin 2)
- KRT80 (keratin 80)
- PRSS22 (serine protease 22)

Weak evidence from HITS-CLIP, PMID 23706177 (3):
ZNF852, MUC20, KAT7

Weak evidence from HITS-CLIP, PMID 23824327 (12):
CFAP65 CCDC174 PLAAT3 CCDC30 MTSS2 QSOX2 PKNOX2 BSND ZNF512B WNK1 C2CD2L CELF1

Weak evidence from HITS-CLIP, PMID 27418678 (1):
- EXOC3-AS1 (EXOC3 antisense RNA 1)

Weak evidence from HITS-CLIP, PMID 28735896 (1):
- TMCC2 (transmembrane and coiled-coil domain family 2)

Weak evidence from PAR-CLIP, PMID 20371350 (3):
- DLX4 (distal-less homeobox 4)
- FEN1 (flap structure-specific endonuclease 1)
- FAM135B (family with sequence similarity 135 member B)

Weak evidence from PAR-CLIP, PMID 22012620 (3):
LONRF2 CCND2 FABP7

Weak evidence from PAR-CLIP, PMID 22100165 (2):
- IL17RA (interleukin 17 receptor A)
- OAS2 (2'-5'-oligoadenylate synthetase 2)

Weak evidence from PAR-CLIP, PMID 22291592 (1):
TMEM119

Weak evidence from PAR-CLIP, PMID 23446348 (7):
EFCAB11 GATAD2B IKZF3 KCNK6 PRIM1 RPL27A TCF23

Weak evidence from PAR-CLIP, PMID 23592263 (12):
- SRSF1 (serine and arginine rich splicing factor 1)
- PLD5 (phospholipase D family member 5)
- PEG10 (paternally expressed 10)
- TLCD2 (TLC domain containing 2)
- PANK2 (pantothenate kinase 2)
- CRISPLD2 (cysteine rich secretory protein LCCL domain containing 2)
- NCR3LG1 (natural killer cell cytotoxicity receptor 3 ligand 1)
- UBOX5 (U-box domain containing 5)
- TDRKH (tudor and KH domain containing)
- TMEM209 (transmembrane protein 209)
- OPA3 (outer mitochondrial membrane lipid metabolism regulator OPA3)
- ZFP69B (ZFP69 zinc finger protein B)

Weak evidence from PAR-CLIP, PMID 23708386 (1):
IGSF3

Weak evidence from PAR-CLIP, PMID 26701625 (5):
MYPN, PLCD3, SLC5A5, SPATA2, SPRY4

Weak evidence from PAR-CLIP, PMID 27292025 (8):
BCL10 BKGD CD209 GLRX3 HECW2 MRPS21 PPP1R12B RESF1

microRNA: hsa-miR-6823-3p
